ModelSEED biochemistry: compounds

{[alpha-D-Man-(1->2)-alpha-D-Man-(1->2)]-alpha-D-Man-(1->6)}60-(Man9GlcNAc2-[protein] (cpd45078): formula C290H482N4O237R3, charge 1; SMILES *[NH2+][C@@H](CC(=O)NC1O[C@H](CO)[C@@H](O[C@@H]2O[C@H](CO)[C@@H](O[C@@H]3O[C@H](CO[C@H]4O[C@H](CO[C@H]5O[C@H](CO)[C@@H](O)[C@H](O)[C@@H]5O[C@H]5O[C@H](CO)[C@@H](O)[C@H](O)[C@@H]5O)[C@@H](O)[C@H](O[C@H]5O[C@H](CO[C@H]6O[C@H](CO[C@H]7O[C@H](CO[C@H]8O[C@H](CO[C@H]9O[C@H](CO[C@H]%10O[C@H](CO[C@H]%11O[C@H](CO[C@H]%12O[C@H](CO[C@H]%13O[C@H](CO[C@H]%14O[C@H](CO[C@H]%15O[C@H](CO[C@H]%16O[C@H](CO[C@H]%17O[C@H](CO[C@H]%18O[C@H](CO[C@H]%19O[C@H](CO*)[C@@H](O)[C@H](O)[C@@H]%19O[C@H]%19O[C@H](CO)[C@@H](O)[C@H](O)[C@@H]%19O[C@H]%19O[C@H](CO)[C@@H](O)[C@H](O)[C@@H]%19O)[C@@H](O)[C@H](O)[C@@H]%18O[C@H]%18O[C@H](CO)[C@@H](O)[C@H](O)[C@@H]%18O[C@H]%18O[C@H](CO)[C@@H](O)[C@H](O)[C@@H]%18O)[C@@H](O)[C@H](O)[C@@H]%17O[C@H]%17O[C@H](CO)[C@@H](O)[C@H](O)[C@@H]%17O[C@H]%17O[C@H](CO)[C@@H](O)[C@H](O)[C@@H]%17O)[C@@H](O)[C@H](O)[C@@H]%16O[C@H]%16O[C@H](CO)[C@@H](O)[C@H](O)[C@@H]%16O)[C@@H](O)[C@H](O)[C@@H]%15O[C@H]%15O[C@H](CO)[C@@H](O)[C@H](O)[C@@H]%15O[C@H]%15O[C@H](CO)[C@@H](O)[C@H](O)[C@@H]%15O)[C@@H](O)[C@H](O)[C@@H]%14O[C@H]%14O[C@H](CO)[C@@H](O)[C@H](O)[C@@H]%14O[C@H]%14O[C@H](CO)[C@@H](O)[C@H](O)[C@@H]%14O)[C@@H](O)[C@H](O)[C@@H]%13O[C@H]%13O[C@H](CO)[C@@H](O)[C@H](O)[C@@H]%13O[C@H]%13O[C@H](CO)[C@@H](O)[C@H](O)[C@@H]%13O)[C@@H](O)[C@H](O)[C@@H]%12O[C@H]%12O[C@H](CO)[C@@H](O)[C@H](O)[C@@H]%12O[C@H]%12O[C@H](CO)[C@@H](O)[C@H](O)[C@@H]%12O)[C@@H](O)[C@H](O)[C@@H]%11O[C@H]%11O[C@H](CO)[C@@H](O)[C@H](O)[C@@H]%11O[C@H]%11O[C@H](CO)[C@@H](O)[C@H](O)[C@@H]%11O)[C@@H](O)[C@H](O)[C@@H]%10O[C@H]%10O[C@H](CO)[C@@H](O)[C@H](O)[C@@H]%10O)[C@@H](O)[C@H](O)[C@@H]9O[C@H]9O[C@H](CO)[C@@H](O)[C@H](O)[C@@H]9O[C@H]9O[C@H](CO)[C@@H](O)[C@H](O)[C@@H]9O)[C@@H](O)[C@H](O)[C@@H]8O[C@H]8O[C@H](CO)[C@@H](O)[C@H](O)[C@@H]8O[C@H]8O[C@H](CO)[C@@H](O)[C@H](O)[C@@H]8O)[C@@H](O)[C@H](O)[C@@H]7O)[C@@H](O)[C@H](O)[C@@H]6O)[C@@H](O)[C@H](O)[C@@H]5O)[C@@H]4O)[C@@H](O)[C@H](O[C@H]4O[C@H](CO[C@H]5O[C@H](CO)[C@@H](O)[C@H](O)[C@@H]5O)[C@@H](O)[C@H](O)[C@@H]4O[C@H]4O[C@H](CO)[C@@H](O)[C@H](O)[C@@H]4O[C@H]4O[C@H](CO)[C@@H](O)[C@H](O)[C@@H]4O)[C@@H]3O)[C@H](O)[C@H]2NC(C)=O)[C@H](O)[C@H]1NC(C)=O)C(*)=O; MetaCyc Man-12-Man-12-mannan-Mannoproteins; reaction: GDP-mannose + {[alpha-D-Man-(1->2)-alpha-D-Man-(1->2)]-alpha-D-Man-(1->6)}60-(Man9GlcNAc2-[protein] <=> H+ + GMP (rxn57926)
L-altropyranose (cpd45079): formula C6H12O6, charge 0, mass 180.157; SMILES OC[C@@H]1OC(O)[C@H](O)[C@@H](O)[C@H]1O; InChIKey WQZGKKKJIJFFOK-VSOAQEOCSA-N; MetaCyc L-altropyranose
L-altrofuranose (cpd45080): formula C6H12O6, charge 0, mass 180.157; SMILES OC[C@H](O)[C@@H]1OC(O)[C@H](O)[C@H]1O; InChIKey AVVWPBAENSWJCB-DHVFOXMCSA-N; MetaCyc L-altrofuranose
an apratoxin (cpd45081): MetaCyc Apratoxins
a teichoic acid component (cpd45082): MetaCyc Teichoic-acid-components
L-talofuranose (cpd45083): formula C6H12O6, charge 0, mass 180.157; SMILES OC[C@H](O)[C@H]1OC(O)[C@H](O)[C@@H]1O; InChIKey AVVWPBAENSWJCB-JFNONXLTSA-N; MetaCyc L-talofuranose
L-talopyranose (cpd45084): formula C6H12O6, charge 0, mass 180.157; SMILES OC[C@@H]1OC(O)[C@H](O)[C@H](O)[C@@H]1O; InChIKey WQZGKKKJIJFFOK-CGDLOXFJSA-N; MetaCyc L-talopyranose
a proteoglycan (cpd45085): MetaCyc Proteoglycans
L-allofuranose (cpd45086): formula C6H12O6, charge 0, mass 180.157; SMILES OC[C@H](O)[C@@H]1OC(O)[C@@H](O)[C@H]1O; InChIKey AVVWPBAENSWJCB-QRXFDPRISA-N; MetaCyc L-allofuranose
L-allopyranose (cpd45087): formula C6H12O6, charge 0, mass 180.157; SMILES OC[C@@H]1OC(O)[C@@H](O)[C@@H](O)[C@H]1O; InChIKey WQZGKKKJIJFFOK-HOWGCPQDSA-N; MetaCyc L-allopyranose
a soyasapogenol B glycoside (cpd45088): MetaCyc Soyasapogenol-B-glycosides
D-allofuranose (cpd45089): formula C6H12O6, charge 0, mass 180.157; SMILES OC[C@@H](O)[C@H]1OC(O)[C@H](O)[C@@H]1O; InChIKey AVVWPBAENSWJCB-CBPJZXOFSA-N; MetaCyc D-allofuranose
D-talofuranose (cpd45090): formula C6H12O6, charge 0, mass 180.157; SMILES OC[C@@H](O)[C@@H]1OC(O)[C@@H](O)[C@H]1O; InChIKey AVVWPBAENSWJCB-QTVWNMPRSA-N; MetaCyc D-talofuranoses
D-altrofuranose (cpd45091): formula C6H12O6, charge 0, mass 180.157; SMILES OC[C@@H](O)[C@H]1OC(O)[C@@H](O)[C@@H]1O; InChIKey AVVWPBAENSWJCB-SVZMEOIVSA-N; MetaCyc D-altrofuranose
an N1-methyl-N3-aminocarboxypropyl-pseudouridine in 18S rRNA (cpd45094): formula C14H19N3O14P2R2, charge -2; SMILES *OP(=O)([O-])OC[C@H]1O[C@@H](c2cn(C)c(=O)n(CC[C@H]([NH3+])C(=O)[O-])c2=O)[C@H](O)[C@@H]1OP(=O)([O-])O*; synonyms an N1-methyl-N3-[(3S-3-amino-3-carboxypropyl]-pseudouridine in 18S rRNA; m1acp3psi in 18S rRNA; MetaCyc 18S-N1mN3acp-pseudoU; reaction: S-Adenosyl-L-methionine + 18S-rRNA-N1-methylpseudouridine-1191 <=> H+ + 5-Methylthioadenosine + an N1-methyl-N3-aminocarboxypropyl-pseudouridine in 18S rRNA (rxn59930)
a high-mannose N-linked glycoprotein (cpd45095): formula C26H41N4O17R4, charge 1; SMILES *[NH2+][C@@H](CC(=O)N[C@@H]1O[C@H](CO)[C@@H](O[C@@H]2O[C@H](CO)[C@@H](O[C@@H]3O[C@H](CO*)[C@@H](O)[C@H](O*)[C@@H]3O)[C@H](O)[C@H]2NC(C)=O)[C@H](O)[C@H]1NC(C)=O)C(*)=O; synonyms a high-mannose glycan; MetaCyc High-Mannose-N-Glycans; reaction: H2O + a high-mannose N-linked glycoprotein <=> CPD-8541 + (mannosyl)n-(1->4)-N-acetyl-D-glucosamine (rxn60211)
an acylated [lipoyl-carrier protein] N6-dihydrolipoyl-L-lysine (cpd45096): formula C16H28N2O3R3S2, charge 1; SMILES *CC(=O)[C@H](CCCCNC(=O)CCCCC(S)CCSC(*)=O)[NH2+]*; synonyms an acylated [enzyme] N6-(dihydrolipoyl)lysine; MetaCyc Acylated-Dihydro-Lipoyl-Proteins-Lysine
a purine ribonucleoside 5'-tetraphosphate (cpd45099): formula C5H9O16P4R, charge -4; SMILES *[C@@H]1O[C@H](COP(=O)([O-])OP(=O)([O-])OP(=O)([O-])OP(=O)([O-])O)[C@@H](O)[C@H]1O; MetaCyc Purine-ribonucleosides-5-PPPP
a scyptolin (cpd45100): MetaCyc Scyptolins
a symplostatin (cpd45101): MetaCyc Symplostatins
an aeruginopeptin (cpd45102): MetaCyc Aeruginopeptins
an anabaenopeptilide (cpd45103): formula C45H60N8O14R2, charge 0; SMILES *Oc1ccc(C[C@H]2C(=O)N[C@@H]([C@@H](C)CC)C(=O)O[C@H](C)[C@H](NC(=O)[C@@H](CCC(N)=O)NC=O)C(=O)N[C@@H](CCc3ccc(O)cc3)C(=O)NC3CCC(O)N(C3=O)[C@@H]([C@@H](C)O)C(=O)N2C)cc1*; MetaCyc Anabaenopeptilides
a schizopeptin (cpd45104): MetaCyc Schizopeptins
a tenuecyclamide (cpd45105): MetaCyc Tenuecyclamides
a dendroamide (cpd45106): MetaCyc Dendroamides
an ulongamide (cpd45107): MetaCyc Ulongamides
a nostocyclamide (cpd45108): MetaCyc Nostocyclamides
a raocyclamide (cpd45109): MetaCyc Raocyclamides
a bistratamide (cpd45110): MetaCyc Bistratamides
an N1-methyl-N3-aminocarboxypropyl-pseudouridine in rRNA (cpd45111): formula C14H19N3O14P2R2, charge -2; SMILES *OP(=O)([O-])OC[C@H]1O[C@@H](c2cn(C)c(=O)n(CC[C@H]([NH3+])C(=O)[O-])c2=O)[C@H](O)[C@@H]1OP(=O)([O-])O*; synonyms an N1-methyl-N3-[(3S-3-amino-3-carboxypropyl]-pseudouridine in rRNA; m1acp3psi; MetaCyc N1-Methyl-N3-aminocarboxypropyl-pseudoU-rRNAs; reaction: S-Adenosyl-L-methionine + 18S-rRNA-N1-methylpseudouridine-1191 <=> H+ + 5-Methylthioadenosine + an N1-methyl-N3-aminocarboxypropyl-pseudouridine in rRNA (rxn60081)
alpha-D-mannosyl-(1->6)-alpha-D-mannosyl-[protein] (cpd45112): formula C15H25NO12R3, charge 1; SMILES *[NH2+][C@H](C(*)=O)C(*)O[C@H]1O[C@H](CO[C@H]2O[C@H](CO)[C@@H](O)[C@H](O)[C@@H]2O)[C@@H](O)[C@H](O)[C@@H]1O; MetaCyc O-Mannose2-Glycans
a [protein]-3-O-{N-acetyl-beta-D-galactosaminyl-(1->3)-N-acetyl-beta-D-glucosaminyl-(1->4)-[beta-D-glucuronosyl-(1->4)-beta-D-xylosyl-(phospho-6-O-alpha-D-mannosyl)]}-L-Serine/Threonine (cpd45113): formula C36H56N3O30PR3, charge -1; SMILES *[NH2+][C@H](C(*)=O)[C@H](*)O[C@H]1O[C@H](COP(=O)([O-])O[C@@H]2OC[C@@H](O[C@@H]3O[C@H](C(=O)[O-])[C@@H](O)[C@H](O)[C@H]3O)[C@H](O)[C@H]2O)[C@@H](O[C@@H]2O[C@H](CO)[C@@H](O)[C@H](O[C@@H]3O[C@H](CO)[C@H](O)[C@H](O)[C@H]3NC(C)=O)[C@H]2NC(C)=O)[C@H](O)[C@@H]1O; synonyms a [protein]-3-O-{betaGalNAc-(1->3)-betaGlucNAc-(1->4)-[betaGlcA-(1->4)-betaXyl-P-6-O-alphaMan]}-Ser/Thr; MetaCyc bGalNAc-13-bGlucNAc-14-GlcA-Xyl-Man6P-R
an alpha-D-Man-(1->3)-alpha-D-Man-(1->3)-[alpha-D-Man-6P-]-alpha-D-Man-(1->2)-alpha-D-Man-(1->2)-alpha-D-Man-3-O-(Ser/Thr)-[protein] (cpd45114): formula C39H65NO35PR3, charge 0; SMILES *[NH2+][C@H](C(*)=O)C(*)O[C@H]1O[C@H](CO)[C@@H](O)[C@H](O)[C@@H]1O[C@H]1O[C@H](COP(=O)([O-])O[C@H]2O[C@H](CO)[C@@H](O)[C@H](O)[C@@H]2O)[C@@H](O)[C@H](O)[C@@H]1O[C@H]1O[C@H](CO)[C@@H](O)[C@H](O[C@H]2O[C@H](CO)[C@@H](O)[C@H](O[C@H]3O[C@H](CO)[C@@H](O)[C@H](O)[C@@H]3O)[C@@H]2O)[C@@H]1O; MetaCyc Man-13-Man-13-ManP-Man-12-Man-12-Man-Proteins; reaction: GDP-mannose + Man-13-Man-13-Man-12-Man-12-Man-Proteins <=> H+ + GMP + an alpha-D-Man-(1->3)-alpha-D-Man-(1->3)-[alpha-D-Man-6P-]-alpha-D-Man-(1->2)-alpha-D-Man-(1->2)-alpha-D-Man-3-O-(Ser/Thr)-[protein] (rxn59540)
a patellamide (cpd45115): MetaCyc Patellamides
a mucin-type O-glycan (cpd45116): formula C11H16N2O7R5, charge 1; SMILES *[NH2+][C@H](C(*)=O)C(*)O[C@H]1O[C@H](CO*)[C@H](O)[C@H](O*)[C@H]1NC(C)=O; synonyms an O-(N-acetylgalactosamine) glycan; MetaCyc Mucin-type-glycans
an O-(N-acetylglucosamine) glycan (cpd45117): formula C11H16N2O8R4, charge 0; SMILES *N[C@H](C(=O)O*)C(*)O[C@H]1O[C@H](CO)[C@@H](O*)[C@H](O)[C@H]1NC(C)=O; MetaCyc O-N-acetylglucosamine-Glycans
an O-linked glycoprotein (cpd45118): formula C3H3NO2R4, charge 0; SMILES *N[C@H](C(*)=O)C(*)O*; MetaCyc O-Glycans
a polytheonamide (cpd45119): MetaCyc Polytheonamides
a histo-blood group antigen (cpd45122): MetaCyc blood-group-substances
a beta-D-GlcNAc-(1->3)-[beta-D-GlcNAc-(1->6)]-beta-D-Gal-(1->4)-beta-D-GlcNAc-R (cpd45123): formula C30H50N3O21R, charge 0; SMILES *O[C@@H]1O[C@H](CO)[C@@H](O[C@@H]2O[C@H](CO[C@@H]3O[C@H](CO)[C@@H](O)[C@H](O)[C@H]3NC(C)=O)[C@H](O)[C@H](O[C@@H]3O[C@H](CO)[C@@H](O)[C@H](O)[C@H]3NC(C)=O)[C@H]2O)[C@H](O)[C@H]1NC(C)=O; synonyms an N-acetyl-beta-D-glucosaminyl-(1,3)-[beta-D-GlcNAc-(1,6)]-beta-D-galactosyl-(1,4)-N-acetyl-beta-D-glucosaminyl-R; an N-acetyl-beta-D-glucosaminyl-(1->3)-[N-acetyl-beta-D-glucosaminyl-(1->6)]-beta-D-galactosyl-(1->4)-N-acetyl-D-glucosaminyl-[glycoprotein]; MetaCyc GlcNAc-14-GlcNAc-16-Gal-14-GlcNAc-R; reaction: UDP-N-acetylglucosamine + N-ACETYL-BETA-D-GLUCOSAMINYL-13-ETCETERA <=> UDP + H+ + a beta-D-GlcNAc-(1->3)-[beta-D-GlcNAc-(1->6)]-beta-D-Gal-(1->4)-beta-D-GlcNAc-R (rxn60014)
a [protein with EGF-like domain]-3-O-[N-acetyl-alpha-neuraminyl-(2->3)-beta-D-galactosyl-(1->4)-N-acteyl-beta-D-glucosaminyl-(1->3)-alpha-L-fucosyl]-(L-serine/L-threonine) (cpd45124): formula C34H54N3O24R3, charge 0; SMILES *[NH2+][C@H](C(*)=O)C(*)O[C@@H]1O[C@@H](C)[C@@H](O)[C@@H](O[C@H]2O[C@H](CO)[C@@H](O[C@@H]3O[C@H](CO)[C@H](O)[C@H](O[C@]4(C(=O)[O-])C[C@H](O)[C@@H](NC(C)=O)[C@H]([C@H](O)[C@H](O)CO)O4)[C@H]3O)[C@H](O)[C@H]2NC(C)=O)[C@@H]1O; synonyms a [protein with EGF-like domain]-3-O-[alpha-Neu5A-(2->3)-beta-D-Gal-(1->4)-beta-D-GlcNAc-(1->3)-alpha-L-Fuc]-(L-serine/L-threonine); MetaCyc EGF-Domain-Protein-Neu5Ac-23-Gal-GlcNAC-beta13-Fuc-Ser-Thr; reaction: CMP-N-acetylneuraminate + a [protein with EGF-like domain]-3-O-[beta-D-galactosyl-(1->4)-N-acteyl-beta-D-glucosaminyl-(1->3)-alpha-L-fucosyl]-(L-serine/L-threonine) <=> CMP + H+ + a [protein with EGF-like domain]-3-O-[N-acetyl-alpha-neuraminyl-(2->3)-beta-D-galactosyl-(1->4)-N-acteyl-beta-D-glucosaminyl-(1->3)-alpha-L-fucosyl]-(L-serine/L-threonine) (rxn60529)
a histo-blood group antigen precursor disaccharide (cpd45125): MetaCyc Blood-Group-Antigen-Precursor
a Lewis epitope (cpd45126): synonyms a Lewis antigen; MetaCyc Lewis-Antigen
a pseudouridine nucleotide (cpd45127): MetaCyc Pseudouridines
a Galili antigen (cpd45128): formula C20H34NO16R, charge 0; SMILES *O[C@@H]1O[C@H](CO)[C@@H](O)[C@H](O[C@@H]2O[C@H](CO)[C@H](O)[C@H](O[C@H]3O[C@H](CO)[C@H](O)[C@H](O)[C@H]3O)[C@H]2O)[C@H]1NC(C)=O; synonyms alpha-gal epitope; an alpha-D-galactosaminyl-(1,3)-beta-D-galactosyl-(1,3)-N-acetyl-beta-D-glucosamine-(1->protein]; MetaCyc Galili-antigens; reaction: H2O + a Galili antigen <=> Galactose + 1,3-beta-D-Galactosyl-N-acetyl-D-glucosaminyl-R (rxn59403)